Organism: Homo sapiens
Source: CollecTRI2
Regulator class: other regulator or complex
Content: signed links from curated resources and from text mining of abstracts (ExTRI2); counts in brackets are statements of an increase or a decrease

Activated targets (1):
- HMGCR (3-hydroxy-3-methylglutaryl-CoA reductase): GOA

Regulator: EPHX2 (epoxide hydrolase 2)
